A compound

## Properties
  Formula: C33H41O21
  Exact mass: 773.2140
  Mol weight: 773.66

## Classification
  Lipids > PK  Polyketides > PK12 Flavonoids > PK1201 Anthocyanidins
  Phytochemical compounds > Flavonoids > Flavonoids > Anthocyanidins and anthocyanins
  Glycosides > O-glycosides > Anthocyanin glycosides > Glycosylated cyanidin

The compound described above: Cyanidin 3,5,3'-tri-O-glucoside
KEGG compound C08629

## Cross-references
  CAS: 88110-66-1
  PubChem: 10822
  LIPIDMAPS: LMPK12010112
  KNApSAcK: C00002377
  NIKKAJI: J2.766.334F
